EC 4.1.1.37: uroporphyrinogen decarboxylase (BRENDA) (part 1 of 2)
Reaction: uroporphyrinogen III = Coproporphyrinogen III + 4 CO2
Class: Lyases > Carbon-carbon lyases > Carboxy-lyases
Synonyms: Decarboxylase, uroporphyrinogen, Uroporphyrinogen III decarboxylase, Porphyrinogen carboxy-lyase, URO-D, UPD, PCL, uroporphyrinogen decarboxylase, UroD, rl-UroD, UROD protein, UORO-D, ch-UroD, uroporphyrinogen-III decarboxylase, uro-III decarboxylase, tobacco UROD, UROD1, uroporphyrinogen decarboxylase 1, Uro-decarboxylase, uroporphyrinogen-decarboxylase, Hem12p
BRENDA pathways: heme metabolism
KEGG pathways: Biosynthesis of secondary metabolites; Porphyrin metabolism
MetaCyc pathways: 3,8-divinyl-chlorophyllide a biosynthesis I (aerobic, light-dependent); 3,8-divinyl-chlorophyllide a biosynthesis II (anaerobic); 3,8-divinyl-chlorophyllide a biosynthesis III (aerobic, light independent); heme b biosynthesis I (aerobic); heme b biosynthesis II (oxygen-independent); heme b biosynthesis IV (Gram-positive bacteria); heme b biosynthesis V (aerobic)

Mauzerall, D.; Granick, S. Porphyrin biosynthesis in erythrocytes. III. Uroporphyrinogen and its decarboxylase (1958), J. Biol. Chem., 232, 1141-1162.
Organisms: Oryctolagus cuniculus
Substrates and products: uroporphyrinogen I -> coproporphyrinogen I + 4 CO2 (at 50% of the activity with uroporphyrinogen III); Uroporphyrinogen III -> Coproporphyrinogen III + 4 CO2
Inhibitors (-): Cu2+ (strong); Hg2+ (strong); iodoacetamide (strong); Mn2+ (strong); O2 (autooxidation of uroporphyrinogen); PCMB (strong)
Source tissue: reticulocyte
pH optimum: 6.8
pH range: 5.3-8 (pH 5.3: about 60% of maximal activity, pH 8.0: about 65% of maximal activity)

Tomio, J.M.; Garcia, R.C.; San Martin de Viale, L.C.; Grinstein, M. Porphyrin biosynthesis. VII. Porphyrinogen carboxy-lyase from avian erythrocytes. Purification and properties (1970), Biochim. Biophys. Acta, 198, 353-363.
Organisms: Gallus gallus
Substrates and products: uroporphyrinogen I -> coproporphyrinogen I + 4 CO2; Uroporphyrinogen III -> Coproporphyrinogen III + 4 CO2
Activators (+): EDTA (enhances activity); reduced glutathione (enhances activity)
Specific activity: 0.0013 µmol/min/mg
Source tissue: erythrocyte
pH optimum: 7
Thermal stability: 60 °C (5 min, 50% loss of activity)

Garcia, R.C.; San Martin de Viale, L.C.; Tomio, J.M.; Grinstein, M. Porphyrin biosynthesis. X-Porphyrinogen carboxy-lyase from avian erythrocytes. Further properties (1973), Biochim. Biophys. Acta, 309, 203-210.
Organisms: Gallus gallus
Substrates and products: 7-COOH-porphyrinogen -> Coproporphyrinogen + CO2; 8-COOH-porphyrinogen -> Coproporphyrinogen + CO2; Uroporphyrinogen -> Coproporphyrinogen + CO2
KM: 0.0013 mM for 7-COOH-porphyrinogen; 0.003-0.005 mM for uroporphyrinogen
Source tissue: erythrocyte

De Verneuil, H.; Grandchamp, B.; Nordmann, Y. Some kinetic properties of human red cell uroporphyrinogen decarboxylase (1980), Biochim. Biophys. Acta, 611, 174-186.
Organisms: Homo sapiens
Substrates and products: 5-COOH-porphyrinogen I -> Coproporphyrinogen I + CO2; 5-COOH-porphyrinogen III -> Coproporphyrinogen III + CO2; 7-COOH-porphyrinogen I -> Coproporphyrinogen I + CO2; 7-COOH-porphyrinogen III -> Coproporphyrinogen III + CO2; uroporphyrinogen I -> coproporphyrinogen I + 4 CO2; Uroporphyrinogen III -> Coproporphyrinogen III + 4 CO2
Inhibitors (-): 7-COOH-porphyrinogen I (inhibits decarboxylation of 7-COOH-porphyrinogen III); 7-COOH-porphyrinogen III (inhibits decarboxylation of 7-COOH-porphyrinogen I); Uroporphyrinogen I (inhibits decarboxylation of uroporphyrinogen III); uroporphyrinogen III (inhibits decarboxylation of uroporphyrinogen I, no inhibition of 7-COOH-series II porphyrinogens and 5-COOH-series II porphyrinogens decarboxylation)
KM: 0.00035 mM for 7-COOH-porphyrinogen III; 0.0004 mM for uroporphyrinogen III; 0.0004 mM for 5-COOH-porphyrinogen III; 0.00085 mM for 7-COOH-porphyrinogen I; 0.0009 mM for 5-COOH-porphyrinogen I; 0.001 mM for Uroporphyrinogen I
Source tissue: erythrocyte

Barnard, G.F.; Akhtar, M. Stereochemical and mechanistic studies on the decarboxylation of uroporphyrinogen III in haem biosynthesis (1979), J. Chem. Soc. Perkin Trans. I, 1979, 2354-2363.
Organisms: Gallus gallus
Protein: anaemic
Reaction and mechanism: uroporphyrinogen III = coproporphyrinogen III + 4 CO2 (mechanism and stereochemistry)
Natural substrates and products: enzyme of the heme biosynthetic pathway
Source tissue: erythrocyte

Smith, A.G.; Francis, J.E. Decarboxylation of porphyrinogens by rat liver uroporphyrinogen decarboxylase (1979), Biochem. J., 183, 455-458.
Organisms: Rattus norvegicus
Substrates and products: 5-COOH-porphyrinogen III -> Coproporphyrinogen III + CO2; 6-COOH-porphyrinogen III -> Coproporphyrinogen III + CO2; 7-COOH-porphyrinogen III -> Coproporphyrinogen III + CO2; uroporphyrinogen I -> coproporphyrinogen I + 4 CO2; Uroporphyrinogen III -> Coproporphyrinogen III + 4 CO2
Source tissue: liver

Kardish, R.M.; Woods, J.S. Measurement of heme biosynthetic enzymes in mammalian tissues. I. Uroporphyrinogen decarboxylase (1980), J. Appl. Biochem., 2, 159-167.
Organisms: Rattus norvegicus
Natural substrates and products: enzyme of the heme biosynthetic pathway
Substrates and products: uroporphyrinogen I -> coproporphyrinogen I + 4 CO2; Uroporphyrinogen III -> Coproporphyrinogen III + 4 CO2
Inhibitors (-): NEM (reversed by dithiothreitol)
Source tissue: heart; kidney; liver; lung; spleen

Smith, A.G.; Francis, J.E. Investigations of rat liver uroporphyrinogen decarboxylase. Comparisons of porphyrinogens I and III as substrates and the inhibition by porphyrins (1981), Biochem. J., 195, 241-250.
Organisms: Rattus norvegicus
Substrates and products: 6-COOH-porphyrinogen III -> Coproporphyrinogen III + CO2; 7-COOH-porphyrinogen I -> Coproporphyrinogen I + CO2; 7-COOH-porphyrinogen III -> Coproporphyrinogen III + CO2; uroporphyrinogen I -> coproporphyrinogen I + 4 CO2; Uroporphyrinogen III -> Coproporphyrinogen III + 4 CO2 (best substrate)
Inhibitors (-): 7-COOH-porphyrin III (most effective inhibitor of decarboxylation of both uroporphyrinogen III and 7-COOH-porphyrinogen III)
Source tissue: liver

De Verneuil, H.; Sassa, Sh.; Kappas, A. Purification and properties of uroporphyrinogen decarboxylase from human erythrocytes (1983), J. Biol. Chem., 258, 2454-2460.
Organisms: Homo sapiens
Substrates and products: 5-COOH-porphyrinogen I -> Coproporphyrinogen I + CO2; 5-COOH-porphyrinogen III -> Coproporphyrinogen III + CO2; 7-COOH-porphyrinogen III -> Coproporphyrinogen III + CO2; uroporphyrinogen I -> coproporphyrinogen I + 4 CO2; Uroporphyrinogen III -> Coproporphyrinogen III + 4 CO2
Inhibitors (-): 5,5'-dithiobis(2-nitrobenzoate); Cu2+ (strong); Fe2+ (weak); Hg2+ (strong); iodoacetamide; NEM; p-hydroxymercuribenzoate; Pt2+ (strong); Sn2+ (weak); Zn2+ (weak)
KM: 0.00005 mM for 5-COOH-porphyrinogen III; 0.00007 mM for 5-COOH-porphyrinogen I; 0.00035 mM for 7-COOH-porphyrinogen III; 0.0008 mM for Uroporphyrinogen I
Specific activity: 0.17 µmol/min/mg
Source tissue: erythrocyte
Subunits: monomer (1 * 46000, SDS-PAGE)
Molecular weight: 46000 Da (1 * 46000, SDS-PAGE); 58000 Da (gel filtration)
pH optimum: 5.4 (5-COOH-porphyrinogen I as substrate); 6.2 (with uroporphyrinogen I as substrate); 6.8 (with uroporphyrinogen III or 5-COOH-porphyrinogen III as substrate)
pH range: 5-6.6 (pH 5.0: about 80% of maximal activity, pH 6.6: about 40% of maximal activity, 5-COOH-porphyrinogen I); 5.8-7.8 (pH 5.8: about 60% of maximal activity, pH 7.8: about 55% of maximal activity, 5-COOH-porphyrinogen III); 5.8-7.4 (pH 5.8: about 65% of maximal activity, pH 7.4: about 45% of maximal activity, uroporphyrinogen I); 6-7.2 (pH 6.0: about 50% of maximal activity, pH 7.2: about 60% of maximal activity, uroporphyrinogen III)

Kawanishi, S.; Seki, Y.; Sano, S. Uroporphyrinogen decarboxylase. Purification, properties, and inhibition by polychlorinated biphenyl isomers (1983), J. Biol. Chem., 258, 4285-4292.
Organisms: Gallus gallus
Substrates and products: uroporphyrinogen I -> coproporphyrinogen I + 4 CO2; Uroporphyrinogen III -> Coproporphyrinogen III + 4 CO2
Cofactors: contains no pyridoxal phosphate, flavin and heme
Inhibitors (-): 2,3,2',3'-Tetrachlorobiphenyl; 2,3,4,2',3',4'-Hexachlorobiphenyl; 2,4,2',4'-Tetrachlorobiphenyl; 2,4,6,2',4',6'-Hexachlorobiphenyl; 2,5,2',5'-Tetrachlorobiphenyl; 2,6,2',6'-Tetrachlorobiphenyl; 3,4,3',4'-Tetrachlorobiphenyl; 3,4,5,3',4',5'-Hexachlorobiphenyl; 3,5,3',5'-Tetrachlorobiphenyl; 5,5'-dithiobis(2-nitrobenzoate); acetone; diethyldicarbonate; ethanol; Isopropyl alcohol; methanol; NEM; PCMB
Specific activity: 0.0237 µmol/min/mg
Source tissue: erythrocyte
Subunits: dimer (2 * 39700, SDS-PAGE)
Molecular weight: 39700 Da (2 * 39700, SDS-PAGE); 79000 Da (gel filtration)
pH optimum: 6.8 (uroporphyrinogen III)
pH range: 6-7.4 (pH 6.0: about 55% of maximal activity, pH 7.4: about 50% of maximal activity, uroporphyrinogen III)

Straka, J.G.; Kushner, J.P. Purification and characterization of bovine hepatic uroporphyrinogen decarboxylase (1983), Biochemistry, 22, 4664-4672.
Organisms: Bos taurus
Substrates and products: 5-COOH-porphyrinogen III -> Coproporphyrinogen III + CO2; 6-COOH-porphyrinogen I -> Coproporphyrinogen I + CO2; 6-COOH-porphyrinogen III -> Coproporphyrinogen III + CO2; 7-COOH-porphyrinogen I -> Coproporphyrinogen I + CO2; 8-COOH-porphyrinogen I -> Coproporphyrinogen I + CO2; product: the pattern of accumulation of intermediate 7-COOH-porphyrinogens, 6-COOH-porphyrinogens and 5-COOH-porphyrinogens and final coproporphyrinogen decarboxylation products is affected by the ratio of substrate concentration of uroporphyrinogen I or II to enzyme concentration. Under physiological conditions, where the uroporphyrinogen to enzyme ratio is low, the substrate is nearly quantitatively decarboxylated, and the major product is coproporphyrinogen; uroporphyrinogen I -> coproporphyrinogen I + 4 CO2; Uroporphyrinogen III -> Coproporphyrinogen III + 4 CO2
Inhibitors (-): 2,2'-dipyridyl disulfide; 5,5'-dithiobis(2-nitrobenzoate); Al3+; Co2+; Cu2+; Fe2+; iodoacetamide; Pb2+; Zn2+
KM: 0.00042 mM for 6-COOH-porphyrinogen I; 0.00043 mM for 5-COOH-porphyrinogen III; 0.00044 mM for 7-COOH-porphyrinogen I; 0.00064 mM for 6-COOH-porphyrinogen III; 0.00079 mM for 8-COOH-porphyrinogen I
Specific activity: 0.016 µmol/min/mg
Source tissue: liver

Elder, G.H.; Tovey, J.A.; Sheppard, D.M. Purification of uroporphyrinogen decarboxylase from human erythrocytes (1983), Biochem. J., 215, 45-55.
Organisms: Homo sapiens
Inhibitors (-): NEM
Specific activity: 0.0583 µmol/min/mg
Source tissue: erythrocyte
Subunits: x * 39500, SDS-PAGE
Molecular weight: 39500 Da (x * 39500, SDS-PAGE); 58000 Da (gel filtration)

Francis, J.E.; Smith, A.G. Assay of mouse liver uroporphyrinogen decarboxylase by reverse-phase-performance liquid chromatography (1984), Anal. Biochem., 138, 404-410.
Organisms: Mus musculus
Source tissue: liver

Elder, G.H.; Urquhart, A.J. Human uroporphyrinogen decarboxylase. Do tissue-specific isoenzymes exist? (1984), Biochem. Soc. Trans., 12, 663-664.
Organisms: Homo sapiens
Substrates and products: 5-COOH-porphyrinogen III -> Coproporphyrinogen III + CO2
Source tissue: erythrocyte; liver
Thermal stability: 60 °C (20 min, 52% loss of activity of the liver enzyme, 55% loss of activity of the erythrocyte enzyme)

Sinclair, P.R.; Bement, W.J.; Bonkovsky, H.L.; Sinclair, J.F. Inhibition of uroporphyrinogen decarboxylase by halogenated biphenyls in chick hepatocyte cultures (1984), Biochem. J., 222, 737-748.
Organisms: Gallus gallus
Inhibitors (-): 2,4,5,3',4'-Pentabromobiphenyl; 3,4,3',4'-Tetrachlorobiphenyl; the P-448 isoenzyme of cytochrome P-450 plays an obligatory role in the inhibition of the uroporphyrinogen decarboxylase caused by halogenated biphenyls
Source tissue: hepatocyte (from embryo); hepatocyte (culture)

Mukerji, S.K.; Pimstone, N.R. Reduced substrate affinity for human erythrocyte uroporphyrinogen decarboxylase constitutes the inherent biochemical defect in porphyria cutanea tarda (1985), Biochem. Biophys. Res. Commun., 127, 517-525.
Organisms: Homo sapiens
Natural substrates and products: the familial porphyria cutanea tarda is a genetically determined kinetic abnormality of uroporphyrinogen decarboxylase
Substrates and products: 5-COOH-porphyrinogen I -> Coproporphyrinogen I + CO2; uroporphyrinogen I -> coproporphyrinogen I + 4 CO2
KM: 0.00057 mM for 5-COOH-porphyrinogen I (enzyme from healthy individuals); 0.001 mM for 5-COOH-porphyrinogen I (enzyme from patients with sporadic porphyria cutanea tarda); 0.00133 mM for Uroporphyrinogen I (enzyme from healthy individuals); 0.00215 mM for 5-COOH-porphyrinogen I (enzyme from patients with familial porphyria cutanea tarda); 0.00256 mM for Uroporphyrinogen I (enzyme from patients with sporadic porphyria cutanea tarda); 0.00533 mM for Uroporphyrinogen I (enzyme from patients with familial porphyria cutanea tarda)
Source tissue: erythrocyte

Mukerji, S.K.; Pimstone, N.R. In vitro studies of the mechanism of inhibition of rat liver uroporphyrinogen decarboxylase activity by ferrous iron under anaerobic conditions (1986), Arch. Biochem. Biophys., 224, 619-629.
Organisms: Rattus norvegicus
Substrates and products: 5-COOH-porphyrinogen I -> Coproporphyrinogen I + CO2; 6-COOH-porphyrinogen I -> Coproporphyrinogen I + CO2; 7-COOH-porphyrinogen I -> Coproporphyrinogen I + CO2; uroporphyrinogen I -> coproporphyrinogen I + 4 CO2; Uroporphyrinogen III -> Coproporphyrinogen III + 4 CO2
Inhibitors (-): 5,5'-dithiobis(2-nitrobenzoate); Fe2+ (0.45 mM Fe(NH4)2, 50% inhibition under anaerobic conditions in the dark. Competitive with uroporphyrinogen I and uroporphyrinogen II as substrates. Preincubation with 5-COOH-porphyrinogen protects); Hg2+; Zn2+
KM: 0.0003 mM for 6-COOH-porphyrinogen I; 0.00133 mM for 5-COOH-porphyrinogen I; 0.00182 mM for uroporphyrinogen III; 0.00285 mM for 6-COOH-porphyrinogen I; 0.00318 mM for Uroporphyrinogen I
Source tissue: liver

Seki, Y.; Kawanishi, S.; Sano, S. Uroporphyrinogen decarboxylase purification from chicken erythrocytes (1986), Methods Enzymol., 123, 415-421.
Organisms: Gallus gallus
Substrates and products: Uroporphyrinogen III -> Coproporphyrinogen III + 4 CO2
Metals and ions: contains no metal
Inhibitors (-): 5,5'-dithiobis(2-nitrobenzoate); arachidonate; Cu2+ (CuCl2); diethyldicarbonate; ethanol; Hg2+ (HgCl2); KCl; linolate; NaCl; NEM; oleate; PCMB; SDS
Specific activity: 0.0035 µmol/min/mg; 0.0237 µmol/min/mg
Source tissue: erythrocyte
Molecular weight: 79000 Da (gel filtration)

Koopmann, G.E.; Juknat de Geralnik, A.A.; del C.Batlle, A.M. Porphyrin biosynthesis in Rhodopseudomonas palustris - V. Purification of porphyrinogen decarboxylase and some unusual properties (1986), Int. J. Biochem., 18, 935-944.
Organisms: Rhodopseudomonas palustris
Substrates and products: Uroporphyrinogen III -> Coproporphyrinogen III + 4 CO2 (the decarboxylation of the 7-COOH porphyrinogen is the rate-limiting step)
Molecular weight: 46000 Da (gel filtration)
Thermal stability: 60 °C (15 min, up to 4fold increase in activity)
Storage: -15°C, stable for 3 months

Francis, J.E.; Smith, A.G. Oxidation of uroporphyrinogens by hydroxyl radicals. Evidence for nonporphyrin products as potential inhibitors of uroporphyrinogen decarboxylase (1988), FEBS Lett., 233, 311-314.
Organisms: Mus musculus
Inhibitors (-): Nonporphyrin products
Source tissue: liver

Romana, M.; le Boulch, P.; Romeo, P.H. Rat uroporphyrinogen decarboxylase cDNA: nucleotide sequence and comparison to human uroporphyrinogen decarboxylase (1987), Nucleic Acids Res., 15, 7211.
Organisms: Rattus norvegicus

Mukerji, S.K.; Pimstone, N.R. Evidence for two uroporphyrinogen decarboxylase isoenzymes in human erythrocytes (1987), Biochem. Biophys. Res. Commun., 146, 1196-1203.
Organisms: Homo sapiens
Natural substrates and products: the enzyme is involved in biosynthesis of porphyrin
Substrates and products: 7-COOH-porphyrinogen I -> Coproporphyrinogen I + CO2; 7-COOH-porphyrinogen III -> Coproporphyrinogen III + CO2; uroporphyrinogen I -> coproporphyrinogen I + 4 CO2; Uroporphyrinogen III -> Coproporphyrinogen III + 4 CO2
KM: 0.00071 mM for 7-COOH-porphyrinogen (isoenzyme UROD35000); 0.00231 mM for 7-COOH, porphyrinogen (isoenzyme UROD54000)
Source tissue: erythrocyte (2 isoenzymes: UROD35000 and UROD54000)
Subunits: x * 35000, isoenzyme UROD35000, SDS-PAGE; x * 54000, isoenzyme UROD54000, SDS-PAGE
Molecular weight: 35000 Da (x * 35000, isoenzyme UROD35000, SDS-PAGE); 54000 Da (x * 54000, isoenzyme UROD54000, SDS-PAGE)

Mock, H.P.; Trainotti, L.; Kruse, E.; Grimm, B. Isolation, sequencing and expression of cDNA sequences encoding uroporphyrinogen decarboxylase from tobacco and barley (1995), Plant Mol. Biol., 28, 245-256.
Organisms: Hordeum vulgare, Nicotiana tabacum
Cloning: overexpression in Escherichia coli [Nicotiana tabacum]; partial cDNA clone [Hordeum vulgare]

Roberts, A.G.; Elder, G.H. Purification and properties of uroporphyrinogen decarboxylase from human erythrocytes (1997), Methods Enzymol., 281, 349-355.
Organisms: Homo sapiens
Natural substrates and products: enzyme of the heme biosynthetic pathway
Substrates and products: 5-COOH-porphyrinogen I -> Coproporphyrinogen I + CO2; 5-COOH-porphyrinogen III -> Coproporphyrinogen III + CO2; uroporphyrinogen I -> coproporphyrinogen I + 4 CO2; Uroporphyrinogen III -> Coproporphyrinogen III + 4 CO2
Activators (+): Reducing agents (required)
Inhibitors (-): 5,5'-dithiobis(2-nitrobenzoate); Butanedione; Cu2+; diethyldicarbonate (reversed by hydroxylamine); Hg2+; NEM (prior incubation with 5-COOH-porphyrinogen III prevents inactivation); PCMB; Phenylglyoxal; Pt2+
KM: 0.00005 mM for 5-COOH-porphyrinogen III; 0.00007 mM for 5-COOH-porphyrinogen I; 0.00035 mM for uroporphyrinogen III; 0.0008 mM for Uroporphyrinogen I
Localisation: cytosol
Source tissue: erythrocyte
Subunits: x * 40831, calculation from nucleotide sequence; x * 39500-41000, SDS-PAGE
Molecular weight: 40831 Da (x * 40831, calculation from nucleotide sequence); 58000 Da (gel filtration)
pH optimum: 5.4; 6.2; 6.8 (with uroporphyrinogen III or 5-COOH-porphyrinogen III as substrate)
Oxidation stability: rapid inactivation by uroporphyrin-catalyzed photooxidation

Green-Thompson, R.P.; Kimmett, S.M.; Marks, G.S. Inhibition of chick embryo hepatic uroporphyrinogen decarboxylase by components of xenobiotic-treated chick embryo hepatocytes in culture. II. (1992), Can. J. Physiol. Pharmacol., 70, 939-942.
Organisms: Gallus gallus
Inhibitors (-): inhibitor derived from a soluble component of the homogenate of a xenobiotic-treated chicken embryo hepatocyte culture
Source tissue: hepatocyte (from embryo); hepatocyte (culture)

Laterriere, M.; Langlois d'Estaintot, B.; Dautant, A.; Precigoux, G.; Hombrados, I.; de Verneuil, H. Expression, purification, crystallization and preliminary X-ray diffraction analysis of human uroporphyrinogen decarboxylase (1998), Acta Crystallogr. Sect. D, 54, 476-478.
Organisms: Homo sapiens
Cloning: expression in Escherichia coli

Felix, F.; Brouillet, N. Purification and properties of uroporphyrinogen decarboxylase from Saccharomyces cerevisiae (1990), Eur. J. Biochem., 188, 393-403.
Organisms: Saccharomyces cerevisiae
Substrates and products: 7-COOH-porphyrinogen I -> Coproporphyrinogen I + CO2; uroporphyrinogen I -> coproporphyrinogen I + 4 CO2; Uroporphyrinogen III -> Coproporphyrinogen III + 4 CO2
Inhibitors (-): 5,5'-dithiobis(2-nitrobenzoate); Cu2+; Fe2+; Fe3+; PCMB; Zn2+
KM: 0.000006 mM for uroporphyrinogen III; 0.000007 mM for 7-COOH-porphyrinogen I; 0.00001 mM for Uroporphyrinogen I
Specific activity: 0.029 µmol/min/mg
Subunits: monomer (1 * 38000, SDS-PAGE)
Molecular weight: 38000 Da (1 * 38000, SDS-PAGE); 46000 Da (gel filtration)
pH optimum: 5.7 (uroporphyrinogen I, uroporphyrinogen III or 7-COOH-porphyrinogen I, estimation by coproporphyrinogen formation)
Storage: -20°C, stable for several months

Juknat, A.A.; Seubert, A.; Seubert, S.; Ippen, H. Studies on uroporphyrinogen decarboxylase of etiolated Euglena gracilis Z (1989), Eur. J. Biochem., 179, 423-428.
Organisms: Euglena gracilis, Euglena gracilis Z
Protein: Z strain [Euglena gracilis, Euglena gracilis Z]
Substrates and products: uroporphyrinogen I -> coproporphyrinogen I + 4 CO2 [Euglena gracilis, Euglena gracilis Z]; Uroporphyrinogen III -> Coproporphyrinogen III + 4 CO2 [Euglena gracilis, Euglena gracilis Z]
Activators (+): dithiothreitol (activates) [Euglena gracilis]
KM: 0.00005 mM for uroporphyrinogen III [Euglena gracilis]; 0.00008 mM for Uroporphyrinogen I [Euglena gracilis]
Molecular weight: 54000 Da (gel filtration) [Euglena gracilis]
pH optimum: 7.2 (coproporphyrinogen formation from uroporphyrinogen I, parzial reactions: synthesis of 4-COOH-porphyrinogen III and 6-COOH-porphyrinogen from uroporphyrinogen III) [Euglena gracilis]; 7.6 (partial reactions: synthesis of 6-COOH porphyrinogen and 5-COOH porphyrinogen from uroporphyrinogen I) [Euglena gracilis]
Thermal stability: 55 °C (10 min, 90% loss of activity) [Euglena gracilis]; 65 °C (20 min, complete loss of activity) [Euglena gracilis]
Storage: -20°C, stable for at least 2 months, partially purified enzyme [Euglena gracilis]

Jones, R.M.; Jordan, P.M. Purification and properties of the uroporphyrinogen decarboxylase from Rhodobacter sphaeroides (1993), Biochem. J., 293, 703-712.
Organisms: Cereibacter sphaeroides
Substrates and products: uroporphyrinogen I -> coproporphyrinogen I + 4 CO2; Uroporphyrinogen III -> Coproporphyrinogen III + 4 CO2
Metals and ions: Mn2+ (slight activation)
Activators (+): dithiothreitol (activates)
Inhibitors (-): 5,5'-dithiobis(2-nitrobenzoate); Coproporphyrin I; coproporphyrin III; Cu2+; Fe3+; Haematoporphyrin IX; Haemin; Hg2+; iodoacetamide; iodoacetate; mesoporphyrin IX; NEM; Phenylglyoxal; protoporphyrin IX; uroporphyrin III; Uroporphyrinogen I; uroporphyrinogen III
KM: 0.0018 mM for Uroporphyrinogen I; 0.006 mM for uroporphyrinogen III
Specific activity: 0.0126 µmol/min/mg
Subunits: monomer (1 * 41000, SDS-PAGE)
Molecular weight: 38000-39000 Da (gel filtration, nondenaturing PAGE); 41000 Da (1 * 41000, SDS-PAGE)
pH optimum: 6.7-6.9; 6.8
pH range: 6.2-7.7 (pH 6.2: about 25% of maximal activity, pH 7.7: about 70% of maximal activity)
pH stability: 5.5 (unstable below)
Thermal stability: 55 °C (t1/2 = 8 min)
Stability: unstable in absence of 2-mercaptoethanol
Storage: frozen in 25 mM potassium phosphate buffer, pH 7.0, containing 2-mercaptoethanol, stable

Lambrecht, R.W.; Jacobs, J.M.; Sinclair, P.R.; Sinclair, J.F. Inhibition of uroporphyrinogen decarboxylase activity. The role of cytochrome P-450-mediated uroporphyrinogen oxidation (1990), Biochem. J., 269, 437-441.
Organisms: Mus musculus
Inhibitors (-): uroporphyrinogen oxidation catalyzed by microsomes from a methylcholanthrene-treated mouse inhibits the uroporphyrinogen decarboxylase activity
Source tissue: liver (of methylcholanthrene-treated animals)

Mylchreest, E.; Charbonneau, M. Studies on the mechanism of uroporphyrinogen decarboxylase inhibition in hexachlorobenzene-induced porphyria in the female rat (1997), Toxicol. Appl. Pharmacol., 145, 23-33.
Organisms: Rattus norvegicus
Protein: female
Natural substrates and products: loss of the enzyme activity is a key event in both the induction and the persistence of porphyria

Afonso, S.G.; Chinarro, S.; de Salamanca, R.E.; del C.Batlle, A.M. Further evidence on the photodynamic and the novel non-photodynamic inactivation of uroporphyrinogen decarboxylase by uroporphyrin I (1991), J. Enzyme Inhib., 5, 225-233.
Organisms: Homo sapiens
Inhibitors (-): Uroporphyrinogen I (light-dependent and light-independent inactivation. The velocity of dark inactivation increases with increasing temperature in the range of 0-45 C)
Source tissue: erythrocyte

Mukerji, S.K.; Pimstone, N.R. Uroporphyrinogen decarboxylases from human erythrocytes: purification, complete separation and partial characterization of two isoenzymes (1992), Int. J. Biochem., 24, 105-119.
Organisms: Homo sapiens
Substrates and products: 7-COOH-porphyrinogen I -> Coproporphyrinogen I + CO2; 8-COOH-porphyrinogen III -> Coproporphyrinogen III + CO2
Source tissue: erythrocyte
Subunits: monomer 1 * 35000, isoenzyme II, SDS-PAGE; monomer 1 * 52000, isoenzyme I, SDS-PAGE
Molecular weight: 34000 isoenzyme II, gel filtration; 35000 1 * 35000, isoenzyme II, SDS-PAGE; 52000 1 * 52000, isoenzyme I, SDS-PAGE; 52000 54000 isoenzyme I, gel filtration
Storage: -70°C, stable
Purification: isoenzymes I and II
KM (mM): 0.000231 7-COOH-porphyrinogen isoenzyme I; 0.00025 8-COOH-porphyrinogen III isoenzyme I; 0.00053 8-COOH-porphyrinogen III isoenzyme II; 0.00071 7-COOH-porphyrinogen isoenzyme II
Specific activity (µmol/min/mg): 0.0018

Elder, G.H.; Roberts, A.G. Uroporphyrinogen decarboxylase (1995), J. Bioenerg. Biomembr., 27, 207-214.
Organisms: Homo sapiens
Natural substrates and products: porphyria cutanea tarda and hepatoerythropoietic porphyria result from deficiency of uroporphyrinogen decarboxylase
Substrates and products: Uroporphyrinogen III -> Coproporphyrinogen III + 4 CO2
Subunits: x * 44000, uroporphyrinogen decarboxylase containing a histidine tag on the amino terminal end, SDS-PAGE
Molecular weight: 44000 Da (x * 44000, uroporphyrinogen decarboxylase containing a histidine tag on the amino terminal end, SDS-PAGE); 66000 Da (uroporphyrinogen decarboxylase containing a histidine tag on the amino terminal end, gel filtration)

Phillips, J.D.; Whitby, F.G.; Kushner, J.P.; Hill, C.P. Characterization and crystallization of human uroporphyrinogen decarboxylase (1997), Protein Sci., 6, 1343-1346.
Organisms: Homo sapiens
Natural substrates and products: the enzyme catalyzes the fifth step in the heme biosynthetic pathway
Localisation: cytosol
Cloning: expression in Escherichia coli

Mock, H.P; Heller, W.; Molina, A.; Neubohn, B.; Sandermann, H.; Grimm, B. Expression of uroporphyrinogen decarboxylase or coproporphyrinogen oxidase antisense RNA in tobacco induces pathogen defense responses conferring increased resistance to tobacco mosaic virus (1999), J. Biol. Chem., 274, 4231-4238.
Organisms: Nicotiana tabacum
Protein: tobacco, var. Samsun NN
Natural substrates and products: Uroporphyrinogen III -> Coproporphyrinogen III + 4 CO2 (tetrapyrrole biosynthetic pathway, normally associated with pathogen defense)
Substrates and products: Uroporphyrinogen III -> Coproporphyrinogen III + 4 CO2
Names used: UroD; uroporphyrinogen decarboxylase

Martins, B.M.; Grimm, B.; Mock, H.P.; Richter, G.; Huber, R.; Messerschmidt, A. Tobacco uroporphyrinogen-III decarboxylase: characterization, crystallization and preliminary X-ray analysis (2001), Acta Crystallogr. Sect. D, 57, 1709-1711.
Organisms: Nicotiana tabacum
Protein: tobacco
Natural substrates and products: Uroporphyrinogen III -> Coproporphyrinogen III + 4 CO2 (involved in biosynthesis of chlorophyll and haem)
Substrates and products: Uroporphyrinogen III -> Coproporphyrinogen III + 4 CO2
Localisation: chloroplast (stroma); plastid
Subunits: homodimer (2 * 39000, SDS-PAGE)
Molecular weight: 39000 Da (2 * 39000, SDS-PAGE); 82000 Da (sedimentation equilibrium)
pI: 9.4 (calculated isoelectric point)
Crystal structure: hexagonal space group P622, unit cell parameters a : b : 158.44 A, c : 67.68 A
Names used: UroD; uroporphyrinogen-III decarboxylase

Billi de Catabbi, S.; Wainstok de Calmanovici, R.; Minutolo, C.; Aldonatti, C.; San Martin de Viale, L.C. Porphyria-induced hepatic porphyrinogen carboxy-lyase inhibitor and its interaction with the active site(s) of the enzyme (1999), Biochem. Mol. Biol. Int., 47, 945-956.
Organisms: Rattus norvegicus
Protein: rat, female Wistar
Natural substrates and products: Uroporphyrinogen III -> Coproporphyrinogen III + 4 CO2 (heme pathway enzyme, catalyzes the stepwise decarboxylation of porphyrinogen acetic chains)
Substrates and products: Uroporphyrinogen III -> Coproporphyrinogen III + 4 CO2
Inhibitors (-): hexachlorobenzene treatment generated inhibitor; no inhibition of pentacarboxyporphyrinogen III decarboxylation
Stability: 4-porphyrinogen protects the enzyme from inhibitor action
Names used: PCL; Porphyrinogen carboxy-lyase

Phillips, J.D.; Parker, T.L.; Schubert, H.L.; Whitby, F.G.; Hill, C.P.; Kushner, J.P. Functional consequences of naturally occurring mutations in human uroporphyrinogen decarboxylase (2001), Blood, 98, 3179-3185.
Organisms: Homo sapiens
Protein: UROD (P06132) (human)
Natural substrates and products: Uroporphyrinogen III -> Coproporphyrinogen III + 4 CO2
Cofactors: enzyme does not require cofactors or prosthetic groups for activity
Crystal structure: mutant URO-D proteins G156D, F232L, and I260T
Cloning: cloned, sequenced and expressed in Escherichia coli
Purification: mutant URO-D proteins G156D, F232L, and I260T
Application: medicine (subnormal activity of uroporphyrinogen decarboxylase in hepatocytes is responsible for the most common form of porphyria in humans, porphyria cutanea tarda)
Names used: UORO-D; uroporphyrinogen decarboxylase

Tavazzi, D.; Di Montemuros, F.M.; Fargion, S.; Fracanzani, A.L.; Fiorelli, G.; Cappellini, M.D. Levels of uroporphyrinogen decarboxylase (URO-D) in erythrocytes of Italian porphyria cutanea tarda patients (2002), Cell. Mol. Biol., 48, 27-32.
Organisms: Homo sapiens
Protein: human, italian porphyria cutanea tarda patients
Natural substrates and products: Uroporphyrinogen III -> Coproporphyrinogen III + 4 CO2 (fifth enzyme of the heme biosynthetic pathway)
Substrates and products: Uroporphyrinogen III -> Coproporphyrinogen III + 4 CO2
Application: medicine (PCT is a human metabolic disorder, due to the acquired or genetic impairment of uroporphyrinogen decarboxylase activity)
Names used: URO-D; uroporphyrinogen decarboxylase

Chaufan, G.; Corvi, M.; Armesto, A.; San Martin de Viale, L.C.; Luquet, C.; Rios de Molina, M. Comparison between crab hepatopancreas and rat liver uroporphyrinogen decarboxylase (2002), Comp. Biochem. Physiol. B, 133, 251-256.
Organisms: Neohelice granulata, Rattus norvegicus, Rattus norvegicus Wistar
Protein: intertidal grapsid crab [Neohelice granulata]; Wistar strain; rat, Wistar [Rattus norvegicus]; Wistar strain [Rattus norvegicus Wistar]
Natural substrates and products: Uroporphyrinogen III -> Coproporphyrinogen III + 4 CO2 (fifth enzyme of the haem biosynthetic pathway) [Rattus norvegicus, Rattus norvegicus Wistar]; Uroporphyrinogen III -> Coproporphyrinogen III + 4 CO2 (fifth enzyme of the heme biosynthetic pathway) [Neohelice granulata]
Substrates and products: 8-carboxylporphyrinogen -> coproporphyrinogen(4-COOH) + CO2 [Rattus norvegicus, Neohelice granulata, Rattus norvegicus Wistar]; Uroporphyrinogen III -> Coproporphyrinogen III + 4 CO2 [Rattus norvegicus, Neohelice granulata, Rattus norvegicus Wistar]
KM: 0.0015 mM for 8-carboxylporphyrinogen (pH 6.8, 37°C) [Rattus norvegicus]; 0.0105 mM for 8-carboxylporphyrinogen (pH 6.8, 37°C) [Neohelice granulata]
Molecular weight: 48000 Da (gel filtration) [Neohelice granulata]
pH optimum: 6.8 [Rattus norvegicus]; 7.2 [Neohelice granulata]
pH range: 6.1-7.9 [Rattus norvegicus]; 6.4-7.9 [Neohelice granulata]
Temperature optimum: 47 °C [Rattus norvegicus, Neohelice granulata]
Temperature range: 70 °C (activity increases with temperature up to 47°C, decreases at 53°C) [Rattus norvegicus, Neohelice granulata]
Application: agriculture (first step to establish this enzyme as a possible biomarker for environmental contamination) [Rattus norvegicus, Neohelice granulata]
Names used: ch-UroD [Neohelice granulata]; rl-UroD [Rattus norvegicus]; UroD [Rattus norvegicus, Neohelice granulata]; uroporphyrinogen decarboxylase [Rattus norvegicus, Neohelice granulata]